The Cold Signaling Pathway and Its Regulation of Genome-Wide Gene Expression.Cooling activates Ca2+-dependent kinases and MAP kinases that activate or repress transcription factors or splicing factors
Rapid and Dynamic Alternative Splicing Impacts the Arabidopsis Cold Response Transcriptome. Cristiane P.G. Calixto, et al. Plant Cell. 2018 Jul;30(7):1424-1444. PMC6096597, F9

Model for the Cold Signaling Pathway and Its Regulation of Genome-Wide Gene Expression.Cooling activates Ca2+-dependent kinases and MAP kinases that activate or repress transcription factors or splicing factors. These in turn regulate the transcription or AS of downstream genes including other TFs and SFs, thereby driving cascades of cold-induced gene expression.
